Histone-lysine N-methyltransferase SETDB1 (gene SETDB1, UniProt Q15047, HMDBP00411, locus 1q21); also called ERG-associated protein with SET domain, ESET, H3-K9-HMTase 4, Histone H3-K9 methyltransferase 4, Lysine N-methyltransferase 1E, SET domain bifurcated 1

Organism: Homo sapiens
EC: 2.1.1.366
Location: Nucleus; Chromosome
General function: Involved in DNA binding
Specific function: Histone methyltransferase that specifically trimethylates 'Lys-9' of histone H3. H3 'Lys-9' trimethylation represents a specific tag for epigenetic transcriptional repression by recruiting HP1 (CBX1, CBX3 and/or CBX5) proteins to methylated histones. Mainly functions in euchromatin regions, thereby playing a central role in the silencing of euchromatic genes. H3 'Lys-9' trimethylation is coordinated with DNA methylation. Probably forms a complex with MBD1 and ATF7IP that represses transcription and couples DNA methylation and histone 'Lys-9' trimethylation. Its activity is dependent on MBD1 and is heritably maintained through DNA replication by being recruited by CAF-1. SETDB1 is targeted to histone H3 by TRIM28/TIF1B, a factor recruited by KRAB zinc-finger proteins.
Domains: SET (PF00856), MBD (PF01429), Pre-SET (PF05033)

Reactions:
S-Adenosylmethionine + L-lysine-[histone] = S-Adenosylhomocysteine + N(6)-methyl-L-lysine-[histone] (experimental data)
Protein lysine + S-Adenosylmethionine = Protein N6-methyl-L-lysine + S-Adenosylhomocysteine (experimental data; R03875)
S-Adenosylmethionine + Protein N6-methyl-L-lysine = S-Adenosylhomocysteine + Protein N6,N6-dimethyl-L-lysine (experimental data; R04866)
S-Adenosylmethionine + Protein N6,N6-dimethyl-L-lysine = S-Adenosylhomocysteine + Protein N6,N6,N6-trimethyl-L-lysine (experimental data; R04867)

Associated metabolites:
S-Adenosylmethionine; S-Adenosylhomocysteine; L-Lysine

Pathways:
Lysine degradation (map00310)

Gene Ontology:
Biological process: inner cell mass cell proliferation; regulation of transcription, DNA-dependent; transcription, DNA-dependent
Cellular component: nucleus; plasma membrane; Golgi apparatus; chromosome
Component: membrane-bounded organelle; nucleus; intracellular membrane-bounded organelle; organelle
Function: ion binding; histone-lysine n-methyltransferase activity; protein methyltransferase activity; cation binding; metal ion binding; binding; catalytic activity; transition metal ion binding; zinc ion binding; transferase activity; nucleic acid binding; dna binding; transferase activity, transferring one-carbon groups; methyltransferase activity; protein-lysine n-methyltransferase activity
Molecular function: histone-lysine N-methyltransferase activity; DNA binding; zinc ion binding
Process: chromatin organization; chromatin modification; cellular component organization at cellular level; chromosome organization; organelle organization; cellular process

References:
PMID 15489334, PMID 16710414, PMID 18669648, PMID 18220336, PMID 17287340, PMID 18781797, PMID 7584044, PMID 11959841, PMID 12869583, PMID 14536086, PMID 15327775, PMID 15899859, PMID 16097034, PMID 17066076, PMID 15691849, PMID 16682412, PMID 16567619, PMID 17142323